RHEA:67984: N-acetyl-L-leucine = N-acetyl-D-leucine

Left side:
- N-acetyl-L-leucine [N-acetyl-L-leucinate]: CHEBI:58270; formula C8H14NO3, charge -1; SMILES CC(=O)N[C@@H](CC(C)C)C(=O)[O-]
Right side:
- N-acetyl-D-leucine [N-acetyl-D-leucinate]: CHEBI:145946; formula C8H14NO3, charge -1; SMILES CC(=O)N[C@H](CC(C)C)C(=O)[O-]
Reaction SMILES (left to right): CC(=O)N[C@@H](CC(C)C)C(=O)[O-]>>CC(=O)N[C@H](CC(C)C)C(=O)[O-]
Status: approved, chemically balanced.

Enzymes curated in Swiss-Prot (1 proteins, 1 organisms):
- Deinococcus radiodurans (strain ATCC 13939 / DSM 20539 / JCM 16871 / CCUG 27074 / LMG 4051 / NBRC 15346 / NCIMB 9279 / VKM B-1422 / R1): DR_0044, N-succinylamino acid racemase (Q9RYA6; experimental; PMID:15313614)

Literature: PMID:15313614
